Reaction: NAD+ + 3alpha,21-Dihydroxy-5beta-pregnane-11,20-dione <-> NADH + H+ + 21-Hydroxy-5beta-pregnane-3,11,20-trione (SABIO-RK)
Pathways: Steroid hormone biosynthesis
KEGG Reaction: R04842